mir145 (ZFIN:ZDB-MIRNAG-090929-156)
GO-CAM causal activity model. Organism: Danio rerio.

Annotated activities:
- mir145 has mRNA 3'-UTR binding [PMID 19805048]
- mir145 acts causally upstream of or within regulation of smooth muscle cell differentiation [PMID 28049660]
- mir145 acts causally upstream of or within regulation of transforming growth factor beta receptor signaling pathway [PMID 28049660]
- mir145 acts causally upstream of or within digestive tract development [PMID 22609551]
- mir145 acts causally upstream of or within embryonic digestive tract development [PMID 19805048]
- mir145 acts causally upstream of or within miRNA-mediated post-transcriptional gene silencing [PMID 28049660]
- mir145 acts causally upstream of or within embryonic digestive tract morphogenesis [PMID 19805048]
- mir145 acts causally upstream of or within liver development [PMID 28531199]
- mir145 acts causally upstream of or within regulation of smooth muscle tissue development [PMID 28049660]